Curated chemical-gene interactions, Comparative Toxicogenomics Database
Organism: Mus musculus

Interactions in context:
- [the compound co-treated with Iodoacetic Acid] results in increased expression of GRK1 mRNA (PMID 18624922)
- Octreotide affects the reaction [SSTR1 protein affects the reaction [[the compound co-treated with Iodoacetic Acid] results in increased expression of GRK1 mRNA]] (PMID 18624922)
- Octreotide inhibits the reaction [[the compound co-treated with Iodoacetic Acid] results in increased expression of GRK1 mRNA] (PMID 18624922)
- SSTR1 protein affects the reaction [[the compound co-treated with Iodoacetic Acid] results in increased expression of GRK1 mRNA] (PMID 18624922)
- [the compound co-treated with Iodoacetic Acid] results in increased expression of RGS1 mRNA (PMID 18624922)
- Octreotide inhibits the reaction [[the compound co-treated with Iodoacetic Acid] results in increased expression of RGS1 mRNA] (PMID 18624922)
- SSTR1 protein affects the reaction [[the compound co-treated with Iodoacetic Acid] results in increased expression of RGS1 mRNA] (PMID 18624922)

Effects on cell and tissue processes:
- Cyanamide promotes the reaction [[the compound co-treated with Iodoacetic Acid] results in increased cell death], in Retina (PMID 18624922)
- [the compound co-treated with Iodoacetic Acid] results in increased cell death, in Retina (PMID 18624922)
- Octreotide inhibits the reaction [[the compound co-treated with Iodoacetic Acid] results in increased cell death], in Retina (PMID 18624922)
- pasireotide inhibits the reaction [[the compound co-treated with Iodoacetic Acid] results in increased cell death], in Retina (PMID 18624922)
- SST protein inhibits the reaction [[the compound co-treated with Iodoacetic Acid] results in increased cell death], in Retina (PMID 18624922)
- SSTR1 gene mutant form affects the reaction [Cyanamide promotes the reaction [[the compound co-treated with Iodoacetic Acid] results in increased cell death]], in Retina (PMID 18624922)
- SSTR1 gene mutant form inhibits the reaction [pasireotide inhibits the reaction [[the compound co-treated with Iodoacetic Acid] results in increased cell death]], in Retina (PMID 18624922)
- SSTR1 gene mutant form inhibits the reaction [SST protein inhibits the reaction [[the compound co-treated with Iodoacetic Acid] results in increased cell death]], in Retina (PMID 18624922)

Compound: Nitrogen (MeSH D009584)
